GalNAc-GlcA-Gal-Gal-Xyl-Proteins (cpd27132) in ModelSEED biochemistry

formula C34H54N2O27R2, charge 0; SMILES *[NH2+][C@@H](CO[C@@H]1OC[C@@H](O[C@@H]2O[C@H](CO)[C@H](O)[C@H](O[C@@H]3O[C@H](CO)[C@H](O)[C@H](O[C@@H]4O[C@H](C(=O)[O-])[C@@H](O[C@@H]5O[C@H](CO)[C@H](O)[C@H](O)[C@H]5NC(C)=O)[C@H](O)[C@H]4O)[C@H]3O)[C@H]2O)[C@H](O)[C@H]1O)C(*)=O

Synonyms: N-acetyl-D-galactosaminyl-(1->4)-beta-D-glucuronosyl-(1->3)-beta-D-galactosyl-(1->3)-beta-D-galactosyl-(1->4)-beta-D-xylosyl-[core protein]; a 3-O-[beta-D-GalNAc-(1->4)-beta-D-GlcA-(1->3)-beta-D-Gal-(1->3)-beta-D-Gal-(1->4)-beta-D-Xyl]-L-seryl-[protein]

MetaCyc GalNAc-GlcA-Gal-Gal-Xyl-Proteins

Formed in:
- UDP-N-acetyl-D-galactosamine + GlcA-Gal-Gal-Xyl-Proteins <=> UDP + H+ + GalNAc-GlcA-Gal-Gal-Xyl-Proteins (rxn21953, EC 2.4.1.174)
Consumed in:
- UDPglucuronate + GalNAc-GlcA-Gal-Gal-Xyl-Proteins <=> UDP + H+ (rxn44977, EC 2.4.1.226)